Relations of Homo sapiens TOB2P1 in Comparative Toxicogenomics Database, through Pathway Commons

TOB2P1 is affected by Lactic Acid [PMID 30851411]; Resveratrol [PMID 23557933]; aflatoxin B1 [PMID 27153756]; all-trans-retinoic acid [PMID 23724009]; bisphenol F [PMID 31601247]; fulvestrant [PMID 31601247]; perfluorononanoic acid [PMID 32588087]; rotenone [PMID 29955902]; sunitinib [PMID 31533062]; triclosan [PMID 30510588].